tumour necrosis factor shed form
Type: peptide

Targets:
1. CELSR2 [Celsr2] (agonist; mouse; PMID 40373963)
2. tumor necrosis factor receptor 1 [TNFRSF1A] (non-selective; human)
3. COVA322 (antibody, binding; pKd 9.9; human; PMID 26390837)